Organism: Homo sapiens
Source: TCDB, family

Members (3):
- LMAN1, LMAN2, MCFD2

Category: MCFD2/LMAN1 Complex Receptor (MLM-CR)